energy-coupling factor transport system permease/ATP-binding protein
KEGG ortholog K24040
Symbol: ecfTA
EC: 7.-.-.-

Functional classification:
- KEGG Orthology (KO) > Brite Hierarchies > Protein families: signaling and cellular processes > Transporters
- Transporters > ABC transporters, prokaryotic type > Metallic cation, iron-siderophore and vitamin B12 transporters > Energy-coupling factor transporter

Cross-references:
- COG: COG0619 COG1122
- TC: 3.A.1
